Automatic matches of the figure's words to Homo sapiens gene names (unchecked): CASP10, CASP1, TIPARP, CASP14, BIRC5, PARP2, CASP12, PARP11, PARP15, PARP12, PARP3, PARP1, PARP4, PARP14, TNKS, CASP2, CASP3, PARP16, PARP6, STAT3, CASP8, CASP6, CASP7, TNKS2, PARP10, CASP5, CASP4, PARP8, CASP9, PARP9

Caption: A model for the molecular mechanism by which the treatment with cryptotanshinone decreases the signal transducer and activators of transcription 3 signaling pathway to induce apoptosis in mucoepidermoid carcinoma cell lines through regulation of survivin and myeloid cell leukemia-1
Paper: Signal transducer and activators of transcription 3 regulates cryptotanshinone-induced apoptosis in human mucoepidermoid carcinoma cells. Hyun-Ju Yu, et al. Pharmacogn Mag. 2014 Aug;10(Suppl 3):S622-S629. PMC4189281, Figure 5
Pathway figure: Signal transducer and activators of transcription 3 regulates cryptotanshinone-induced apoptosis in human mucoepidermoid carcinoma cells.
